Mir202 (MGI:MGI:2676877)
GO-CAM causal activity model. Organism: Mus musculus.

Annotated activities:
- Mir202 acts causally upstream of or within cellular response to lipopolysaccharide [PMID 18762567]
- Mir202 acts causally upstream of or within male sex differentiation [PMID 23946534]